Arecoline
Mus musculus, Comparative Toxicogenomics Database, MeSH D001115

Arecoline results in increased expression of protein:
- Atf6, Bax, Ddit3, Hspa5 (PMID 38450909)
- Fn1, Serpine1 (PMID 26908192)

Arecoline results in increased expression of mRNA:
- Atf6, Ddit3, Eif2ak3, Ern1, Hspa5 (PMID 38450909)

Arecoline results in increased cleavage of protein:
- Casp12, Casp3, Casp9, Parp1 (PMID 38450909)

Arecoline results in decreased expression of protein:
- Bcl2, Hmox1 (PMID 38450909)
- Myog (PMID 23933062)

Arecoline results in increased phosphorylation of protein:
- Eif2ak3, Ern1 (PMID 38450909)

Arecoline results in increased activity of protein:
- Casp3 (PMID 38450909)

Interactions in context:
- 4-phenylbutyric acid inhibits the reaction [Arecoline results in increased expression of ATF6 protein] (PMID 38450909)
- Acetylcysteine inhibits the reaction [Arecoline results in increased expression of ATF6 protein] (PMID 38450909)
- 4-phenylbutyric acid inhibits the reaction [Arecoline results in increased cleavage of CASP12 protein] (PMID 38450909)
- Acetylcysteine inhibits the reaction [Arecoline results in increased cleavage of CASP12 protein] (PMID 38450909)
- 4-phenylbutyric acid inhibits the reaction [Arecoline results in increased cleavage of CASP3 protein] (PMID 38450909)
- Acetylcysteine inhibits the reaction [Arecoline results in increased cleavage of CASP3 protein] (PMID 38450909)
- 4-phenylbutyric acid inhibits the reaction [Arecoline results in increased cleavage of CASP9 protein] (PMID 38450909)
- Acetylcysteine inhibits the reaction [Arecoline results in increased cleavage of CASP9 protein] (PMID 38450909)
- [4-Nitroquinoline-1-oxide co-treated with Arecoline] results in increased expression of CRYAB protein (PMID 19840781)
- [Arecoline co-treated with 4-nitroquinolone-1-oxide] results in increased expression of CTNNB1 protein (PMID 26464283)
- Arecoline inhibits the reaction [Tetrachlorodibenzodioxin results in increased activity of CYP1A1 protein] (PMID 17707585)
- 4-phenylbutyric acid inhibits the reaction [Arecoline results in increased phosphorylation of DDIT3 protein] (PMID 38450909)
- Acetylcysteine inhibits the reaction [Arecoline results in increased expression of DDIT3 protein] (PMID 38450909)
- [Arecoline co-treated with 4-nitroquinolone-1-oxide] results in increased phosphorylation of EGFR protein (PMID 26464283)
- [helioxanthin co-treated with Arecoline co-treated with 4-nitroquinolone-1-oxide] affects the localization of EGFR protein modified form (PMID 26464283)
- helioxanthin inhibits the reaction [[Arecoline co-treated with 4-nitroquinolone-1-oxide] results in increased phosphorylation of EGFR protein] (PMID 26464283)
- 4-phenylbutyric acid inhibits the reaction [Arecoline results in increased phosphorylation of EIF2AK3 protein] (PMID 38450909)
- Acetylcysteine inhibits the reaction [Arecoline results in increased phosphorylation of EIF2AK3 protein] (PMID 38450909)
- 4-phenylbutyric acid inhibits the reaction [Arecoline results in increased phosphorylation of ERN1 protein] (PMID 38450909)
- Acetylcysteine inhibits the reaction [Arecoline results in increased phosphorylation of ERN1 protein] (PMID 38450909)
- [helioxanthin co-treated with Arecoline co-treated with 4-nitroquinolone-1-oxide] affects the expression of FOS protein (PMID 26464283)
- [helioxanthin co-treated with Arecoline co-treated with 4-nitroquinolone-1-oxide] affects the localization of FOS protein (PMID 26464283)
- 4-phenylbutyric acid inhibits the reaction [Arecoline results in increased expression of HSPA5 protein] (PMID 38450909)
- Acetylcysteine inhibits the reaction [Arecoline results in increased expression of HSPA5 protein] (PMID 38450909)
- [4-Nitroquinoline-1-oxide co-treated with Arecoline] results in increased expression of HSPB1 protein (PMID 19840781)
- Arecoline inhibits the reaction [INS1 protein results in increased uptake of Glucose] (PMID 20406654)
- Dinoprostone affects the reaction [[helioxanthin co-treated with Arecoline co-treated with 4-nitroquinolone-1-oxide] affects the phosphorylation of MAPK1 protein] (PMID 26464283)
- [helioxanthin co-treated with Arecoline co-treated with 4-nitroquinolone-1-oxide] affects the phosphorylation of MAPK1 protein (PMID 26464283)
- Dinoprostone affects the reaction [[helioxanthin co-treated with Arecoline co-treated with 4-nitroquinolone-1-oxide] affects the phosphorylation of MAPK3 protein] (PMID 26464283)
- [helioxanthin co-treated with Arecoline co-treated with 4-nitroquinolone-1-oxide] affects the phosphorylation of MAPK3 protein (PMID 26464283)
- Arecoline results in decreased expression of and results in decreased localization of NFE2L2 protein (PMID 38450909)
- [Arecoline co-treated with 4-nitroquinolone-1-oxide] results in increased expression of PTGS2 protein (PMID 26464283)
- Dinoprostone inhibits the reaction [helioxanthin inhibits the reaction [[Arecoline co-treated with 4-nitroquinolone-1-oxide] results in increased expression of PTGS2 protein]] (PMID 26464283)
- helioxanthin inhibits the reaction [[Arecoline co-treated with 4-nitroquinolone-1-oxide] results in increased expression of PTGS2 protein] (PMID 26464283)
- Tetradecanoylphorbol Acetate inhibits the reaction [helioxanthin inhibits the reaction [[Arecoline co-treated with 4-nitroquinolone-1-oxide] results in increased expression of PTGS2 protein]] (PMID 26464283)

Effects on cell and tissue processes:
- [helioxanthin co-treated with Arecoline co-treated with 4-nitroquinolone-1-oxide] affects apoptotic process, in Mouth, Tumor Cells, Cultured (PMID 26464283)
- [Arecoline co-treated with 4-nitroquinolone-1-oxide] results in increased cell population proliferation, in Mouth, Tumor Cells, Cultured (PMID 26464283)
- helioxanthin inhibits the reaction [[Arecoline co-treated with 4-nitroquinolone-1-oxide] results in increased cell population proliferation], in Mouth, Tumor Cells, Cultured (PMID 26464283)
- Arecoline results in decreased myoblast differentiation, in Myoblasts, Cells, Cultured (PMID 23933062)
- [helioxanthin co-treated with Arecoline co-treated with 4-nitroquinolone-1-oxide] affects negative regulation of mitotic cell cycle, in Mouth, Tumor Cells, Cultured (PMID 26464283)
- 4-phenylbutyric acid inhibits the reaction [Arecoline results in increased positive regulation of apoptotic process], in Brain, Hippocampus, Neurons, Cell Line (PMID 38450909)
- Acetylcysteine inhibits the reaction [Arecoline results in increased positive regulation of apoptotic process], in Brain, Hippocampus, Neurons, Cell Line (PMID 38450909)
- Arecoline results in increased positive regulation of apoptotic process, in Brain, Hippocampus, Neurons, Cell Line (PMID 38450909)
- Arecoline results in increased positive regulation of calcium ion import, in Brain, Hippocampus, Neurons, Cell Line (PMID 38450909)
- Acetylcysteine inhibits the reaction [Arecoline results in increased positive regulation of reactive oxygen species biosynthetic process], in Brain, Hippocampus, Neurons, Cell Line (PMID 38450909)
- Arecoline results in increased positive regulation of reactive oxygen species biosynthetic process, in Brain, Hippocampus, Neurons, Cell Line (PMID 38450909)
- Arecoline inhibits the reaction [AGRN protein results in increased skeletal muscle acetylcholine-gated channel clustering], in Muscle Fibers, Skeletal, Cell Line (PMID 23933062)
- Arecoline results in decreased skeletal muscle acetylcholine-gated channel clustering, in Muscle Fibers, Skeletal, Cell Line (PMID 23933062)
